Pathway figure: Innate immune cells and their functions in the CNS
Paper: Role of the JAK/STAT signaling pathway in regulation of innate immunity in neuroinflammatory diseases. Zhaoqi Yan, et al. Clin Immunol. ;189:4-13. PMC5573639, Fig. 1
Candidate Homo sapiens genes, from OCR of the figure and alias matching: CXCL2, CD8B, CXCL1, CD8A, CXCL3, CXCL8, CXCL10, CXCL11, CXCL13, CXCL12, CD4, CXCL9, CXCL14, PF4, CXCL6, CXCL5, PPBP

Caption: Overview of innate immune cells and their functions in the CNS. A Under normal conditions, astrocytes and other cells (not shown) form the BBB and blood-CSF barrier, microglia surveil the CNS, and oligodendrocytes form the myelin sheath around neurons. As well, T cells are present in small numbers. B. During inflammation, immune cells such as macrophages, neutrophils, B cells and T cells cross the BBB and enter the CNS. Activated astrocytes, microglia/macrophages and neutrophils secrete cytokines and chemokines to recruit, activate and polarize T cells. ROS and cytokines such as TNF-α, produced by astrocytes, microglia/macrophages and neutrophils, directly cause demyelination and neuronal damage.
